ATP11 (SGD:S000005259)
GO-CAM causal activity model. Organism: Saccharomyces cerevisiae S288C.

Annotated activities:
- ATP11 acts in mitochondrion organization [mutant phenotype: PMID 2142305]
- ATP11 acts in mitochondrial proton-transporting ATP synthase complex assembly [mutant phenotype, physical interaction: PMID 10681564, PMID 2142305]
- ATP11 has protein folding chaperone [direct assay: PMID 12829692]
Other statements:
- ATP11 (located in mitochondrion) [direct assay: PMID 1532796]
- ATP11 (located in mitochondrion) [high throughput direct assay: PMID 16823961]
- ATP11 (located in mitochondrion) [high throughput direct assay: PMID 24769239]